NAA11 (N(alpha)-acetyltransferase 11, NatA catalytic subunit)
Signalling relations curated in SPIKE. Organism: Homo sapiens.

- Interacts with: NAA15 (IP) [PMID 16638120]